# PITX3 (paired like homeodomain 3)

Organism: Homo sapiens
Source: TRRUST v2
Content: regulatory links found by sentence-based text mining and checked by hand

Activated targets (2):
- MIP (major intrinsic protein of lens fiber): PMID 21698120
- TH (tyrosine hydroxylase): PMID 22223473
